An enzyme class
Reactions measured:
- L-Threonine <-> Glycine + Acetaldehyde

EC 4.1.2.48, low-specificity L-threonine aldolase (SABIO-RK enzyme)
Other names: L-threonine/L-allo-threonine acetaldehyde-lyase (glycine-forming); LtaE
Class: Lyases > Carbon-carbon lyases > Aldehyde-lyases